D-Tyrosine (cpd03843) in ModelSEED biochemistry

formula C9H11NO3, charge 0, mass 181.0; SMILES [NH3+][C@H](Cc1ccc(O)cc1)C(=O)[O-]; InChIKey OUYCCCASQSFEME-MRVPVSSYSA-N

Synonyms: (2R)-2-ammonio-3-(4-hydroxyphenyl)propanoate; (R)-2-Amino-3-(p-hydroxyphenyl)propionic acid; (R)-3-(p-Hydroxyphenyl)alanine; 2-amino-3-(4-hydroxyphenyl)-propanoic acid

KEGG C06420; MetaCyc D-TYROSINE; ChEBI 58570

Formed in:
- H2O + D-tyrosyl-tRNA-Tyr <=> D-Tyrosine + TYR-tRNAs (rxn45976)
- H2O + D-tyrosyl-tRNA-Tyr <=> D-Tyrosine + tRNA(Tyr) (rxn49677)
- L-Tyrosine => D-Tyrosine (rxn54735)
Consumed in:
- ATP + D-Tyrosine + tRNA(Tyr) <=> PPi + AMP + H+ + D-tyrosyl-tRNA-Tyr (rxn54292)